Activation, Microglia leads to Neuroinflammation
Key event relationship 2862, AOP-Wiki
Upstream event: Activation, Microglia
Downstream event: Neuroinflammation

Part of:
- Co-activation of IP3R and RyR leads to reduced IQ and increased socio-economic burden through non-cholinergic mechanisms (AOP 490)